Pathway figure: Metabolic engineering of E
Paper: A Synthetic Recursive “+1” Pathway for Carbon Chain Elongation. Ryan J. Marcheschi, et al. ACS Chem Biol. ;7(4):689-697. PMC3571861, F4

Caption: Metabolic engineering of E. coli for long-chain alcohol production. (a) Synthetic operons for gene expression in threonine overproducer to produce linear chain alcohols. Overexpression of ThrABC and IlvA drives the carbon flux toward 2-ketobutyrate. Engineered protein H97A/S139G/N167G/P169A/G462D EcLeuA (LeuA*) enables EcLeuA*BCD to catalyze recursive elongation of natural metabolite 2-ketobutyrate (n = 1) to 2-ketooctanoate (10). Decarboxylation and reduction of 2-ketononanoate by Kivd and Adh6 results in 1-octanol (11). (b) Synthetic operons for gene expression in phenylalanine overproducer. LeuA* enables the elongation of phenylpyruvate (12) into homophenylpyruvate (13). Decarboxylation and reduction of 2-ketononanoate by Kivd and Adh6 result in phenylpropanol (14).
